conserved hypothetical protein (PA2737)

Organism: Pseudomonas aeruginosa PAO1
Location: Unknown
General function: regulation of transcription, DNA-templated
Specific function: DNA binding